Bundle sheath, leaf
Brassica rapa, GreenCells

Tissue: leaf

Published markers (5):
- LOC103832224 (sulfate transporter 1.2)
- LOC103864129 (scarecrow-like protein 23)
- LOC103841338 (protein SCARECROW)
- LOC103832223 (sulfate transporter 2.2)
- LOC103846830 (sulfate transporter 2.1)
